MNXR168376: reaction in the MetaNetX namespace

Reaction: CDP (MNXM1102191) + H(+) (MNXM1) + 1,2-di-(9Z-octadecenoyl)-sn-glycero-3-phosphate (MNXM737147) = CTP (MNXM1103718) + 1,2-di-(9Z-octadecenoyl)-sn-glycerol (MNXM741599)
Mass and charge balanced.
Compounds:
- CDP (MNXM1102191; chebi:58069), C9H12N3O11P2, charge -3, SMILES NC1=NC(=O)N([C@@H]2O[C@H](COP(=O)([O-])OP(=O)([O-])[O-])[C@@H](O)[C@H]2O)C=C1
- H(+) (MNXM1; mnx:PROTON), H, charge 1, SMILES [H+]
- 1,2-di-(9Z-octadecenoyl)-sn-glycero-3-phosphate (MNXM737147; chebi:74546), C39H71O8P, charge -2, SMILES CCCCCCCC/C=C\CCCCCCCC(=O)OC[C@H](COP(=O)([O-])[O-])OC(=O)CCCCCCC/C=C\CCCCCCCC
- CTP (MNXM1103718; chebi:37563), C9H12N3O14P3, charge -4, SMILES NC1=NC(=O)N([C@@H]2O[C@H](COP(=O)([O-])OP(=O)([O-])OP(=O)([O-])[O-])[C@@H](O)[C@H]2O)C=C1
- 1,2-di-(9Z-octadecenoyl)-sn-glycerol (MNXM741599; chebi:52333), C39H72O5, charge 0, SMILES CCCCCCCC/C=C\CCCCCCCC(=O)OC[C@H](CO)OC(=O)CCCCCCC/C=C\CCCCCCCC

The same reaction in each source database:
- Rhea 43656: 1,2-di-(9Z-octadecenoyl)-sn-glycerol + CTP = 1,2-di-(9Z-octadecenoyl)-sn-glycero-3-phosphate + CDP + H(+)
